Gene set: BREAKFIELD_PREDICTED_ATH-MIR157B
Species: Arabidopsis thaliana
Database: PlantGSEA
Description: Predicted targets of ath-miR157b according to Breakfield et al., Genome Research 2011.
Collection: other

Genes (14):
SPL4 AT2G45990 SPL11 AT5G53540 SPL15 SPL13B SPL10 STRS2 SPL9 SPL5 SPL13A AT1G69170 AT1G48090 SPL2
